N-Acetylpuromycin
KEGG compound C07032

[Properties]
- Formula: C24H31N7O6
- Exact mass: 513.2336
- Mol weight: 513.55

[Reactions]
- N-Acetyl-O-demethylpuromycin + S-Adenosyl-L-methionine <=> N-Acetylpuromycin + S-Adenosyl-L-homocysteine (R05676, EC 2.1.1.38)
- N-Acetylpuromycin + H2O <=> Puromycin + Acetate (R05677)

[Pathways]
- Biosynthesis of various antibiotics (map00998)
- Metabolic pathways (map01100)
- Biosynthesis of secondary metabolites (map01110)

[Modules]
- Puromycin biosynthesis, ATP => puromycin (M00889)

[Cross-references]
- PubChem: 9244
- ChEBI: 28588
- PDB-CCD: VQ1[PDBj]
- J-GLOBAL: J2.764.883E
